An enzyme

[Reaction]
  S-adenosyl-L-methionine + L-arginine = S-adenosyl-L-homocysteine + Nomega-methyl-L-arginine

[Reactions in KEGG]
  S-Adenosyl-L-methionine + L-Arginine <=> S-Adenosyl-L-homocysteine + N(omega)-Methyl-L-arginine (R12929)

[Substrates]
  S-adenosyl-L-methionine; L-arginine

[Products]
  S-adenosyl-L-homocysteine; Nomega-methyl-L-arginine

The enzyme described above: arginine Nomega-methyltransferase
EC 2.1.1.381
Class: Transferases > Transferring one-carbon groups > Methyltransferases
Systematic name: S-adenosyl-L-methionine:L-arginine Nomega-methyltransferase
Also called: sznE (gene name); stzE (gene name)

[Comment]
  The enzyme, characterized from the bacterium Streptomyces achromogenes subsp. streptozoticus, participates in the biosynthesis of the glucosamine-nitrosourea antibiotic streptozotocin.

[Orthologs]
  arginine Nomega-methyltransferase (sznE, stzE, K25595)

[History]
  EC 2.1.1.381 created 2021

[References]
  Ng TL et al. An N-nitrosating metalloenzyme constructs the pharmacophore of streptozotocin. Nature 566:94-99 (2019) PMID:30728519
  He HY et al. Two-Enzyme Pathway Links l-Arginine to Nitric Oxide in N-Nitroso Biosynthesis. J Am Chem Soc 141:4026-4033 (2019) PMID:30763082
